MNXR169367: reaction in the MetaNetX namespace

Reaction: reduced [NADPH--hemoprotein reductase] + 5-hydroxy-(6E,8Z,11Z,14Z,17Z)-eicosapentaenoate + O2 = oxidized [NADPH--hemoprotein reductase] + 5,20-dihydroxy-(6E,8Z,11Z,14Z,17Z)-eicosapentaenoate + H2O
Not balanced or not checked.
Compounds:
- reduced [NADPH--hemoprotein reductase] (MNXM1090405; rheaG:11964)
- 5-hydroxy-(6E,8Z,11Z,14Z,17Z)-eicosapentaenoate (MNXM38127; chebi:90737), C20H29O3, charge -1, SMILES CC/C=C\C/C=C\C/C=C\C/C=C\C=C\C(O)CCCC(=O)[O-]
- O2 (MNXM735438; chebi:15379), O2, charge 0, SMILES O=O
- oxidized [NADPH--hemoprotein reductase] (MNXM1090406; rheaG:11965)
- 5,20-dihydroxy-(6E,8Z,11Z,14Z,17Z)-eicosapentaenoate (MNXM163207; chebi:91301), C20H29O4, charge -1, SMILES O=C([O-])CCCC(O)/C=C/C=C\C/C=C\C/C=C\C/C=C\CCO
- H2O (WATER; mnx:WATER), H2O, charge 0, SMILES [H]O[H]

The same reaction in each source database:
- Rhea 49380: 5-hydroxy-(6E,8Z,11Z,14Z,17Z)-eicosapentaenoate + reduced [NADPH--hemoprotein reductase] + O2 = 5,20-dihydroxy-(6E,8Z,11Z,14Z,17Z)-eicosapentaenoate + oxidized [NADPH--hemoprotein reductase] + H2O + H(+)
